Curated chemical-gene interactions, Comparative Toxicogenomics Database (part 8 of 28)
Organism: Homo sapiens

- [the compound Chloride results in increased abundance of the compound] which results in increased palmitoylation of ENPP2 protein (PMID 38195004)
- [the compound Chloride results in increased abundance of the compound] which results in decreased expression of ENPP5 mRNA (PMID 35301059)
- [the compound Chloride results in increased abundance of the compound] which results in decreased expression of ENSA mRNA (PMID 35301059)
- [the compound Chloride results in increased abundance of the compound] which results in increased expression of ENTPD4 mRNA (PMID 35301059)
- [the compound Chloride results in increased abundance of the compound] which results in increased expression of EOLA1 mRNA (PMID 35301059)
- [the compound Chloride results in increased abundance of the compound] which results in decreased expression of EP300 mRNA (PMID 35301059)
- [the compound Chloride results in increased abundance of the compound] which results in decreased expression of EP400 mRNA (PMID 35301059)
- [the compound Chloride results in increased abundance of the compound] which affects the folding of EPAS1 protein (PMID 35504338)
- [the compound Chloride results in increased abundance of the compound] which results in increased expression of EPAS1 protein (PMID 35504338)
- [the compound Chloride results in increased abundance of the compound] which results in decreased expression of EPB41L4B mRNA (PMID 35301059)
- [the compound Chloride results in increased abundance of the compound] which results in decreased expression of EPCAM protein (PMID 33040242)
- [the compound Chloride results in increased abundance of the compound] which results in increased expression of EPHA4 mRNA (PMID 35301059)
- [the compound Chloride results in increased abundance of the compound] which results in increased expression of EPM2AIP1 mRNA (PMID 35301059)
- the compound inhibits the reaction [Oxygen deficiency promotes the reaction [HIF1A protein binds to EPO promoter]] (PMID 10866824)
- the compound inhibits the reaction [Oxygen deficiency results in increased expression of EPO mRNA] (PMID 10866824)
- [the compound Chloride results in increased abundance of the compound] which results in increased expression of EPRS1 mRNA (PMID 35301059)
- Fulvestrant inhibits the reaction [the compound results in decreased expression of ERBB2 mRNA] (PMID 31646340)
- [the compound Chloride results in increased abundance of the compound] which results in decreased expression of ERBB4 mRNA (PMID 35301059)
- Selenium inhibits the reaction [the compound results in increased expression of ERC2 mRNA] (PMID 34773240)
- [the compound Chloride results in increased abundance of the compound] which results in increased expression of ERCC6L2 mRNA (PMID 35301059)
- 2-bromopalmitate inhibits the reaction [[the compound Chloride results in increased abundance of the compound] which results in increased palmitoylation of ERGIC1 protein] (PMID 38195004)
- [the compound Chloride results in increased abundance of the compound] which results in decreased expression of ERGIC1 mRNA (PMID 35301059)
- [the compound Chloride results in increased abundance of the compound] which results in increased palmitoylation of ERGIC1 protein (PMID 38195004)
- 2-bromopalmitate inhibits the reaction [[the compound Chloride results in increased abundance of the compound] which results in increased palmitoylation of ERGIC3 protein] (PMID 38195004)
- [the compound Chloride results in increased abundance of the compound] which results in increased palmitoylation of ERGIC3 protein (PMID 38195004)
- 2-bromopalmitate inhibits the reaction [[the compound Chloride results in increased abundance of the compound] which results in increased palmitoylation of ERH protein] (PMID 38195004)
- [the compound Chloride results in increased abundance of the compound] which results in increased palmitoylation of ERH protein (PMID 38195004)
- [the compound Chloride results in increased abundance of the compound] which results in increased expression of ERLIN2 mRNA (PMID 35301059)
- [the compound Chloride results in increased abundance of the compound] which results in increased expression of ERMP1 mRNA (PMID 35301059)
- Acetylcysteine inhibits the reaction [[the compound Chloride results in increased abundance of the compound] which results in increased phosphorylation of ERN1 protein] (PMID 34687772)
- [the compound Chloride results in increased abundance of the compound] which results in increased phosphorylation of ERN1 protein (PMID 34687772)
- [the compound Chloride results in increased abundance of the compound] which results in increased expression of ERO1B mRNA (PMID 35301059)
- [the compound Chloride results in increased abundance of the compound] which results in decreased expression of ERP27 mRNA (PMID 35301059)
- [the compound Chloride results in increased abundance of the compound] inhibits the reaction [Colforsin results in increased expression of ERVFRD-1 mRNA] (PMID 35908931)
- [the compound Chloride results in increased abundance of the compound] which results in decreased expression of ERVFRD-1 mRNA (PMID 35301059, 35908931)
- [the compound Chloride results in increased abundance of the compound] which results in increased expression of ERVV-1 mRNA (PMID 35301059)
- [the compound Chloride results in increased abundance of the compound] which results in increased expression of ESCO1 mRNA (PMID 35301059)
- [the compound Chloride results in increased abundance of the compound] which results in decreased expression of ESD mRNA (PMID 35301059)
- [the compound Chloride results in increased abundance of the compound] which results in increased expression of ESD protein (PMID 33040242)
- the compound binds to and affects the folding of ESR1 protein (PMID 21829690)
- the compound binds to and results in increased activity of ESR1 protein (PMID 10770491)
- [the compound Chloride results in increased abundance of the compound] which results in increased ubiquitination of ESR1 protein (PMID 33040242)
- the compound inhibits the reaction [Fulvestrant results in increased expression of ESR1 mRNA] (PMID 31646340)
- the compound inhibits the reaction [[Medroxyprogesterone Acetate co-treated with Cyclic AMP] results in increased expression of ESR1 mRNA] (PMID 39892737)
- the compound promotes the reaction [ESR1 protein binds to JUN protein binds to FOS protein] (PMID 24015267)
- the compound promotes the reaction [ESR1 protein binds to MYC promoter] (PMID 24015267)
- ESR1 mutant form inhibits the reaction [the compound results in increased phosphorylation of MAPK1 protein] (PMID 26006730)
- ESR1 mutant form inhibits the reaction [the compound results in increased phosphorylation of MAPK3 protein] (PMID 26006730)
- ESR1 protein alternative form affects the reaction [[the compound Chloride results in increased abundance of the compound] which results in increased activity of MMP2 protein] (PMID 31468104)
- ESR1 protein alternative form affects the reaction [[the compound Chloride results in increased abundance of the compound] which results in increased activity of MMP9 protein] (PMID 31468104)
- ESR1 protein results in increased susceptibility to [the compound Chloride results in increased abundance of the compound] (PMID 31689473)
- Melatonin inhibits the reaction [the compound results in increased activity of ESR1 protein] (PMID 16635015)
- [the compound Chloride results in increased abundance of the compound] which results in increased expression of ESR2 mRNA (PMID 30478740)
- [the compound Chloride results in increased abundance of the compound] which results in increased expression of ESR2 protein (PMID 30478740)
- Fulvestrant inhibits the reaction [the compound results in decreased expression of ESR2 mRNA] (PMID 31646340)
- the compound promotes the reaction [ESRRG protein alternative form binds to G6PC1 enhancer] (PMID 39507056)
- the compound promotes the reaction [ESRRG protein alternative form binds to PDK4 enhancer] (PMID 39507056)
- the compound promotes the reaction [ESRRG protein alternative form binds to PEPCK1 enhancer] (PMID 39507056)
- the compound promotes the reaction [ESRRG protein alternative form binds to SLC2A2 enhancer] (PMID 39507056)
- the compound promotes the reaction [ESRRG protein binds to G6PC1 enhancer] (PMID 39507056)
- the compound promotes the reaction [ESRRG protein binds to PDK4 enhancer] (PMID 39507056)
- the compound promotes the reaction [ESRRG protein binds to SLC2A2 enhancer] (PMID 39507056)
- [the compound Chloride results in increased abundance of the compound] which results in increased expression of ETFB mRNA (PMID 35301059)
- [the compound Chloride results in increased abundance of the compound] which results in decreased expression of ETS1 mRNA (PMID 35301059)
- [the compound Chloride results in increased abundance of the compound] which results in decreased expression of ETV5 mRNA (PMID 35301059)
- [the compound Chloride results in increased abundance of the compound] which results in decreased expression of ETV6 mRNA (PMID 35301059)
- [the compound Chloride results in increased abundance of the compound] which results in increased expression of EVA1B mRNA (PMID 35301059)
- Selenium inhibits the reaction [the compound results in decreased expression of EXOC2 mRNA] (PMID 34773240)
- [the compound Chloride results in increased abundance of the compound] which results in increased expression of EXOC5 mRNA (PMID 35301059)
- [the compound Chloride results in increased abundance of the compound] which results in decreased expression of EXT1 mRNA (PMID 35301059)
- [the compound Chloride results in increased abundance of the compound] which results in decreased expression of EYA1 mRNA (PMID 35301059)
- [the compound Chloride results in increased abundance of the compound] which results in decreased expression of EYA2 mRNA (PMID 35301059)
- F11 protein binds to the compound (PMID 23896426)
- [the compound Chloride results in increased abundance of the compound] which results in decreased expression of F11-AS1 mRNA (PMID 35301059)
- F12 protein binds to the compound (PMID 23896426)
- F2 protein binds to the compound (PMID 23896426)
- [the compound Chloride results in increased abundance of the compound] which results in decreased expression of F2RL2 mRNA (PMID 35301059)
- [the compound Chloride results in increased abundance of the compound] which results in decreased expression of F5 mRNA (PMID 35301059)
- F5 protein binds to the compound (PMID 23896426)
- [the compound Chloride results in increased abundance of the compound] which results in increased expression of FABP mRNA (PMID 36602393)
- [the compound Chloride results in increased abundance of the compound] which results in increased expression of FABP4 mRNA (PMID 35301059)
- 2-bromopalmitate inhibits the reaction [[the compound Chloride results in increased abundance of the compound] which results in increased palmitoylation of FABP5 protein] (PMID 38195004)
- [the compound Chloride results in increased abundance of the compound] which results in increased expression of FABP5 protein (PMID 33040242)
- [the compound Chloride results in increased abundance of the compound] which results in increased palmitoylation of FABP5 protein (PMID 38195004)
- [the compound Chloride results in increased abundance of the compound] which results in increased expression of FAH mRNA (PMID 35301059)
- 2-bromopalmitate inhibits the reaction [[the compound Chloride results in increased abundance of the compound] which results in increased palmitoylation of FAM114A1 protein] (PMID 38195004)
- [the compound Chloride results in increased abundance of the compound] which results in increased palmitoylation of FAM114A1 protein (PMID 38195004)
- [the compound Chloride results in increased abundance of the compound] which results in decreased expression of FAM117B mRNA (PMID 35301059)
- [the compound Chloride results in increased abundance of the compound] which results in decreased expression of FAM133A mRNA (PMID 35301059)
- [the compound Chloride results in increased abundance of the compound] which results in decreased expression of FAM135B mRNA (PMID 35301059)
- [the compound Chloride results in increased abundance of the compound] which results in increased expression of FAM156B mRNA (PMID 35301059)
- 2-bromopalmitate inhibits the reaction [[the compound Chloride results in increased abundance of the compound] which results in increased palmitoylation of FAM157C protein] (PMID 38195004)
- [the compound Chloride results in increased abundance of the compound] which results in increased palmitoylation of FAM157C protein (PMID 38195004)
- 2-bromopalmitate inhibits the reaction [[the compound Chloride results in increased abundance of the compound] which results in increased palmitoylation of FAM171A1 protein] (PMID 38195004)
- [the compound Chloride results in increased abundance of the compound] which results in increased palmitoylation of FAM171A1 protein (PMID 38195004)
- [the compound Chloride results in increased abundance of the compound] which results in increased expression of FAM174B mRNA (PMID 35301059)
- [the compound Chloride results in increased abundance of the compound] which results in decreased expression of FAM177B mRNA (PMID 35301059)
- [the compound Chloride results in increased abundance of the compound] which results in decreased expression of FAM193A mRNA (PMID 35301059)
- [the compound Chloride results in increased abundance of the compound] which results in increased expression of FAM199X mRNA (PMID 35301059)
- [the compound Chloride results in increased abundance of the compound] which results in increased expression of FAM210A mRNA (PMID 35301059)
- [the compound Chloride results in increased abundance of the compound] which results in increased expression of FAM219B mRNA (PMID 35301059)
- [the compound Chloride results in increased abundance of the compound] which results in decreased expression of FAM222B mRNA (PMID 35301059)
- [the compound Chloride results in increased abundance of the compound] which results in increased expression of FAM229B mRNA (PMID 35301059)
- [the compound Chloride results in increased abundance of the compound] which results in increased expression of FAM241B mRNA (PMID 31738976)
- [the compound Chloride results in increased abundance of the compound] which results in decreased expression of FAM27E3 mRNA (PMID 35301059)
- [the compound Chloride results in increased abundance of the compound] which results in increased expression of FAM3C2P mRNA (PMID 35301059)
- [the compound Chloride results in increased abundance of the compound] which results in increased expression of FAM47E mRNA (PMID 35301059)
- [the compound Chloride results in increased abundance of the compound] which results in increased expression of FANCM mRNA (PMID 35301059)
- [the compound Chloride results in increased abundance of the compound] which results in increased expression of FARSA-AS1 mRNA (PMID 36602393)
- 2-bromopalmitate inhibits the reaction [[the compound Chloride results in increased abundance of the compound] which results in increased palmitoylation of FAU protein] (PMID 38195004)
- [the compound Chloride results in increased abundance of the compound] which results in increased expression of FAU mRNA (PMID 35301059)
- [the compound Chloride results in increased abundance of the compound] which results in increased palmitoylation of FAU protein (PMID 38195004)
- [the compound Chloride results in increased abundance of the compound] which results in decreased expression of FAXDC2 mRNA (PMID 35301059)
- [the compound Chloride results in increased abundance of the compound] which results in increased expression of FBL mRNA (PMID 35301059)
- [the compound Chloride results in increased abundance of the compound] which results in decreased expression of FBLN5 mRNA (PMID 29741670)
- 2-bromopalmitate inhibits the reaction [[the compound Chloride results in increased abundance of the compound] which results in increased palmitoylation of FBN1 protein] (PMID 38195004)
- [the compound Chloride results in increased abundance of the compound] which results in decreased expression of FBN1 mRNA (PMID 29741670)
- [the compound Chloride results in increased abundance of the compound] which results in increased palmitoylation of FBN1 protein (PMID 38195004)
- [the compound Chloride results in increased abundance of the compound] which results in decreased expression of FBRS mRNA (PMID 35301059)
- [the compound Chloride results in increased abundance of the compound] which results in decreased expression of FBXL20 mRNA (PMID 35301059)
- [the compound Chloride results in increased abundance of the compound] which results in increased expression of FBXL5 mRNA (PMID 35301059)
- [the compound Chloride results in increased abundance of the compound] which results in decreased expression of FBXL7 mRNA (PMID 35301059)
- [the compound Chloride results in increased abundance of the compound] which results in increased ubiquitination of FBXO15 protein (PMID 33040242)
- [the compound Chloride results in increased abundance of the compound] which results in increased expression of FBXO3 mRNA (PMID 35301059)
- [the compound Chloride results in increased abundance of the compound] which results in increased expression of FBXO33 mRNA (PMID 35301059)
- FBXO6 protein results in decreased susceptibility to the compound (PMID 22129750)
- [the compound Chloride results in increased abundance of the compound] which results in decreased expression of FCAR mRNA (PMID 35301059)
- [the compound Chloride results in increased abundance of the compound] which results in increased expression of FCER2 mRNA (PMID 35301059)
- [the compound Chloride results in increased abundance of the compound] which results in increased expression of FCF1 mRNA (PMID 35301059)
- [the compound Chloride results in increased abundance of the compound] which results in decreased expression of FCGBP mRNA (PMID 35301059)
- [the compound Chloride results in increased abundance of the compound] which results in decreased expression of FCGR2A mRNA (PMID 35301059)
- [the compound Chloride results in increased abundance of the compound] which results in decreased expression of FCHO1 mRNA (PMID 35301059)
- [the compound Chloride results in increased abundance of the compound] which results in decreased expression of FCHSD2 mRNA (PMID 35301059)
- FCN3 protein binds to the compound (PMID 23896426)
- [the compound Chloride results in increased abundance of the compound] which results in decreased expression of FCRL6 mRNA (PMID 35301059)
- [the compound Chloride results in increased abundance of the compound] which results in decreased expression of FCRLA mRNA (PMID 35301059)
- [the compound Chloride results in increased abundance of the compound] which results in increased expression of FDPS mRNA (PMID 35301059)
- [the compound Chloride results in increased abundance of the compound] which results in increased expression of FEM1C mRNA (PMID 35301059)
- [the compound Chloride results in increased abundance of the compound] which results in increased expression of FFAR1 mRNA (PMID 35301059)
- [the compound Chloride results in increased abundance of the compound] which results in decreased expression of FGA mRNA (PMID 36602393)
- [the compound Chloride results in increased abundance of the compound] which results in decreased expression of FGB mRNA (PMID 36602393)
- [the compound Chloride results in increased abundance of the compound] which results in decreased expression of FGD1 mRNA (PMID 35301059)
- [the compound Chloride results in increased abundance of the compound] which results in decreased expression of FGF18 mRNA (PMID 35301059)
- [the compound Chloride results in increased abundance of the compound] which results in increased expression of FGF2 mRNA (PMID 35301059)
- [the compound Chloride results in increased abundance of the compound] which results in increased expression of FGF23 mRNA (PMID 36602393)
- [the compound Chloride results in increased abundance of the compound] which results in increased expression of FGFBP2 mRNA (PMID 35301059)
- [the compound Chloride results in increased abundance of the compound] which results in decreased expression of FGFR4 mRNA (PMID 35301059)
- Selenium inhibits the reaction [the compound results in increased expression of FGGY mRNA] (PMID 34773240)
- [the compound Chloride results in increased abundance of the compound] which results in increased expression of FHIP2B mRNA (PMID 35301059)
- 2-bromopalmitate inhibits the reaction [[the compound Chloride results in increased abundance of the compound] which results in increased palmitoylation of FIBCD1 protein] (PMID 38195004)
- [the compound Chloride results in increased abundance of the compound] which results in increased palmitoylation of FIBCD1 protein (PMID 38195004)
- [the compound Chloride results in increased abundance of the compound] which results in decreased expression of FIGN mRNA (PMID 35301059)
- [the compound Chloride results in increased abundance of the compound] which results in decreased expression of FILIP1 mRNA (PMID 35301059)
- [the compound Chloride results in increased abundance of the compound] which results in decreased expression of FILIP1L mRNA (PMID 35301059)
- 2-bromopalmitate inhibits the reaction [[the compound Chloride results in increased abundance of the compound] which results in increased palmitoylation of FIP1L1 protein] (PMID 38195004)
- [the compound Chloride results in increased abundance of the compound] which results in increased palmitoylation of FIP1L1 protein (PMID 38195004)
- [the compound Chloride results in increased abundance of the compound] which results in increased expression of FIS1 mRNA (PMID 35301059)
- [the compound Chloride results in increased abundance of the compound] which results in increased expression of FKBP1A protein (PMID 33040242)
- [the compound Chloride results in increased abundance of the compound] which results in increased expression of FKBP2 mRNA (PMID 35301059)
- 2-bromopalmitate inhibits the reaction [[the compound Chloride results in increased abundance of the compound] which results in increased palmitoylation of FKBP9 protein] (PMID 38195004)
- [the compound Chloride results in increased abundance of the compound] which results in increased palmitoylation of FKBP9 protein (PMID 38195004)
- 2-bromopalmitate inhibits the reaction [[the compound Chloride results in increased abundance of the compound] which results in increased palmitoylation of FKRP protein] (PMID 38195004)
- [the compound Chloride results in increased abundance of the compound] which results in increased palmitoylation of FKRP protein (PMID 38195004)
- [the compound Chloride results in increased abundance of the compound] which results in decreased expression of FLG mRNA (PMID 35301059)
- 2-bromopalmitate inhibits the reaction [[the compound Chloride results in increased abundance of the compound] which results in increased palmitoylation of FLII protein] (PMID 38195004)
- [the compound Chloride results in increased abundance of the compound] which results in increased palmitoylation of FLII protein (PMID 38195004)
- [the compound Chloride results in increased abundance of the compound] which results in decreased expression of FLNA mRNA (PMID 29741670)
- [the compound Chloride results in increased abundance of the compound] which results in increased expression of FLOT1 protein (PMID 33040242)
- 2-bromopalmitate inhibits the reaction [[the compound Chloride results in increased abundance of the compound] which results in increased palmitoylation of FLOT2 protein] (PMID 38195004)
- [the compound Chloride results in increased abundance of the compound] which results in increased palmitoylation of FLOT2 protein (PMID 38195004)
- [the compound Chloride results in increased abundance of the compound] which results in decreased expression of FLRT3 mRNA (PMID 35301059)
- Acetylcysteine inhibits the reaction [the compound results in increased expression of FLT1 mRNA] (PMID 29408318)
- [the compound Chloride results in increased abundance of the compound] which results in decreased expression of FMN1 mRNA (PMID 35301059)
- 2-bromopalmitate inhibits the reaction [[the compound Chloride results in increased abundance of the compound] which results in increased expression of FN1 mRNA] (PMID 38195004)
- [the compound Chloride results in increased abundance of the compound] which affects the expression of FN1 protein (PMID 33040242)
- [the compound Chloride results in increased abundance of the compound] which results in decreased expression of FN1 mRNA (PMID 29741670)
- [the compound Chloride results in increased abundance of the compound] which results in increased expression of FN1 mRNA (PMID 36471209, 38195004)
- FN1 protein binds to the compound (PMID 23896426)
- UCHL1 protein affects the reaction [[the compound Chloride results in increased abundance of the compound] which affects the expression of FN1 protein] (PMID 33040242)
- [the compound Chloride results in increased abundance of the compound] which results in increased expression of FN3KRP mRNA (PMID 35301059)
- [the compound Chloride results in increased abundance of the compound] which results in decreased expression of FNBP4 mRNA (PMID 35301059)
- 2-bromopalmitate inhibits the reaction [[the compound Chloride results in increased abundance of the compound] which results in increased palmitoylation of FNDC3A protein] (PMID 38195004)
- [the compound Chloride results in increased abundance of the compound] which results in increased palmitoylation of FNDC3A protein (PMID 38195004)
- 2-bromopalmitate inhibits the reaction [[the compound Chloride results in increased abundance of the compound] which results in increased palmitoylation of FNDC5 protein] (PMID 38195004)
- [the compound Chloride results in increased abundance of the compound] which results in increased palmitoylation of FNDC5 protein (PMID 38195004)
- 2-(2-amino-3-methoxyphenyl)-4H-1-benzopyran-4-one inhibits the reaction [the compound results in increased phosphorylation of FOS protein] (PMID 26514923)
- [Asian ginseng co-treated with U 0126] inhibits the reaction [[cadmium sulfate results in increased abundance of the compound] which results in increased expression of FOS mRNA] (PMID 36090678)
- Asian ginseng inhibits the reaction [[cadmium sulfate results in increased abundance of the compound] which results in increased expression of FOS mRNA] (PMID 36090678)
- Asian ginseng inhibits the reaction [[cadmium sulfate results in increased abundance of the compound] which results in increased phosphorylation of FOS protein] (PMID 36090678)
- [the compound Chloride results in increased abundance of the compound] which results in increased expression of FOS mRNA (PMID 36602393)
- the compound promotes the reaction [FOS protein binds to MYC promoter] (PMID 24015267)
- [cadmium sulfate results in increased abundance of the compound] which results in increased expression of FOS mRNA (PMID 36090678)
- [cadmium sulfate results in increased abundance of the compound] which results in increased phosphorylation of FOS protein (PMID 36090678)
- Fulvestrant inhibits the reaction [the compound results in increased expression of FOS mRNA] (PMID 17125913)
- U 0126 inhibits the reaction [[cadmium sulfate results in increased abundance of the compound] which results in increased expression of FOS mRNA] (PMID 36090678)
- [the compound Chloride results in increased abundance of the compound] which results in increased expression of FOSL1 mRNA (PMID 34352368)
- [the compound Chloride results in increased abundance of the compound] which results in increased expression of FOSL2 mRNA (PMID 35301059)
- [the compound Chloride results in increased abundance of the compound] which results in decreased expression of FOXA1 mRNA (PMID 35301059)
- UNC1999 inhibits the reaction [the compound results in decreased expression of FOXA2 mRNA] (PMID 36321828)
- [the compound Chloride results in increased abundance of the compound] which results in decreased expression of FOXF1 mRNA (PMID 35301059)
- [the compound Chloride results in increased abundance of the compound] which results in decreased expression of FOXJ2 mRNA (PMID 35301059)
- [the compound Chloride results in increased abundance of the compound] which results in decreased expression of FOXJ3 mRNA (PMID 35301059)
- [the compound Chloride results in increased abundance of the compound] which results in decreased expression of FOXK1 mRNA (PMID 35301059)
- 2-(2-amino-3-methoxyphenyl)-4H-1-benzopyran-4-one inhibits the reaction [[the compound Chloride results in increased abundance of the compound] which results in increased phosphorylation of FOXM1 protein] (PMID 33818655)
- [the compound Chloride results in increased abundance of the compound] which results in increased phosphorylation of FOXM1 protein (PMID 33818655)
- [the compound Chloride results in increased abundance of the compound] which results in decreased expression of FOXN3 mRNA (PMID 35301059)
- [the compound Chloride results in increased abundance of the compound] which results in increased expression of FOXO1 mRNA (PMID 35301059)
- the compound inhibits the reaction [[Medroxyprogesterone Acetate co-treated with Cyclic AMP] results in increased expression of FOXO1 mRNA] (PMID 39892737)
- [the compound Chloride results in increased abundance of the compound] which results in increased phosphorylation of FOXO3 protein (PMID 30804470)
- MK 2206 inhibits the reaction [[the compound Chloride results in increased abundance of the compound] which results in increased phosphorylation of FOXO3 protein] (PMID 30804470)

Compound: Cadmium (MeSH D002104)
